Reaction: O2 + Homogentisate <-> H2O + CO2 + Gentisate aldehyde (SABIO-RK)
Pathways: Metabolic pathways; Microbial metabolism in diverse environments; Tyrosine metabolism
KEGG Reaction: R02520